Activation, signalling and targeting of ErbB receptor family members
A comprehensive review of the preclinical efficacy profile of the ErbB family blocker afatinib in cancer. Helmout Modjtahedi, et al. Naunyn Schmiedebergs Arch Pharmacol. 2014;387(6):505-521. PMC4019832, F2

Schematic representation of activation, signalling and targeting of ErbB receptor family members. Overexpression or mutation of ErbB family members (EGFR, HER2, ErbB3 or ErbB4) or overexpression/translocation of ErbB growth factors results in the formation of ErbB homo- and heterodimers; for simplicity only, one heterodimer (EGFR:HER2) is shown here but all homo- and heterodimer combinations between the four monomers are possible. Dimerization leads to the formation of asymmetric head-to-tail complexes of the intracellular kinase domains resulting in transphosphorylation and receptor dimer activation resulting in downstream signalling. ErbB pathway engagement increases cell proliferation, angiogenesis, migration, metastasis and invasion, reduction of apoptosis and/or resistance to radiation and chemotherapy. Anti-ErbB monoclonal antibodies can be directed against EGFR (e.g. cetuximab and panitumab), HER2 (e.g. pertuzumab and trastuzumab) or ErbB3 (e.g. MM121). Small molecule TKIs can be EGFR-specific (e.g. erlotinib and gefitinib), dual EGFR/HER2 (e.g. lapatinib) or pan-ErbB blockers (e.g. afatinib and canertinib)

Candidate Homo sapiens genes, from OCR of the figure and alias matching: GRB2, PTEN, MTOR, MYC, JUN, FOS
Candidate Mus musculus genes, from OCR of the figure and alias matching: Erbb3, Erbb4, tk, Grb2, ras, Pten, Mtor, Myc, Jun, Fos
